# Solute carrier organic anion transporter family member 1A2 (gene SLCO1A2, UniProt P46721, HMDBP02683, locus 12p12); also called OATP-1, OATP-A, Organic anion-transporting polypeptide 1, Sodium-independent organic anion transporter, Solute carrier family 21 member 3

Organism: Homo sapiens
Type: transporter
Location: Membrane; Multi-pass membrane protein
General function: Involved in transporter activity
Specific function: Mediates the Na(+)-independent transport of organic anions such as sulfobromophthalein (BSP) and conjugated (taurocholate) and unconjugated (cholate) bile acids
Domains: Kazal_2 (PF07648), OATP (PF03137)

## Associated metabolites
Taurocholic acid (PMID 12235261, 12399219, 11408531, 7557095, 11408557, 8045503, 8779893, 8786566, 8968376, 9632674, 9794920, 10381771, 10601278, 8621133, 10600646, 12518026, 12702494, 12842829, 8779894, 9334206, 9918568, 10198348); 1beta-Hydroxycholic acid; 3b-Hydroxy-5-cholenoic acid; 3b,4b,7a,12a-Tetrahydroxy-5b-cholanoic acid; 3alpha,7alpha,12beta-Trihydroxy-5beta-cholanoic acid; 2b,3a,7a,12a-Tetrahydroxy-5b-cholanoic acid; 3a,4b,7a-Trihydroxy-5b-cholanoic acid; 1b,3a,12a-Trihydroxy-5b-cholanoic acid; 12-Ketodeoxycholic acid; 3a,4b,12a-Trihydroxy-5b-cholanoic acid; 3a,7a,12a,19-Tetrahydroxy-5b-cholanoic acid; 3b,12a-Dihydroxy-5a-cholanoic acid; 3alpha,7alpha-Dihydroxycoprostanic acid; 3b,7a-Dihydroxy-5b-cholanoic acid; 3a,6a,7b-Trihydroxy-5b-cholanoic acid; 3a,6b,7b,12a-Tetrahydroxy-5b-cholanoic acid; 1,3,12-Trihydroxycholan-24-oic acid; 3b,7a,12a-Trihydroxy-5a-Cholanoic acid; 3a,6b,7b,12b-Tetrahydroxy-5b-cholanoic acid; Allolithocholic acid; 3a,7a-Dihydroxycholanoic acid; 12a-Hydroxy-3-oxocholadienic acid; 3a,7b,12b-Trihydroxy-5b-cholanoic acid; 7-Ketodeoxycholic acid; 3b,7b,12a-Trihydroxy-5b-cholanoic acid; 3a,6b,7a,12a-Tetrahydroxy-5b-cholanoic acid; 3,7-Dihydroxy-12-oxocholanoic acid; 2b,3a,7a-Trihydroxy-5b-cholanoic acid; 3a,12b-Dihydroxy-5b-cholanoic acid; 1b,3a,7a-Trihydroxy-5b-cholanoic acid; 3a,6b,7b-Trihydroxy-5b-cholanoic acid; 3b,7a,12a-Trihydroxy-5b-cholanoic acid; 3b,7b,12a-Trihydroxy-5a-Cholanoic acid; 3a,7b,12a-Trihydroxy-5a-Cholanoic acid; 1,3,7,12-Tetrahydroxycholan-24-oic acid; 3a,4b,7a,12a-Tetrahydroxy-5b-cholanoic acid; 3b,12a-Dihydroxy-5b-cholanoic acid; 7a,12a-Dihydroxy-3-oxo-4-cholenoic acid; 7-Hydroxy-3-oxocholanoic acid; Nutriacholic acid; 3-Oxo-4,6-choladienoic acid; Allodeoxycholic acid; 3-Oxocholic acid; 7alpha-Hydroxy-3-oxo-5beta-cholan-24-oic acid; Allocholic acid; alpha-Muricholic acid; Allochenodeoxycholic acid; Chenodeoxycholic acid; 6a,12a-Dihydroxylithocholic acid; Chenodeoxycholic acid disulfate; Coprocholic acid; Cholic acid (PMID 11438506, 7557095, 8045503, 8779893, 12842829, 8278353, 9918568, 10198348); Deoxycholic acid (PMID 8045503, 12842829); Deoxycholic acid disulfate; Isohyodeoxycholic acid; Isoursodeoxycholic acid; Isoallolithocholic acid; Isolithocholic acid; Hyodeoxycholic acid; Hyocholic acid; Lithocholic acid; Murocholic acid; Muricholic acid; Sulfolithocholic acid; Ursocholic acid; Ursodeoxycholic acid; 4a-Carboxy-4b-methyl-5a-cholesta-8,24-dien-3b-ol; Bisnorcholic acid; Trihydroxycoprostanoic acid; Varanic acid; 7-Sulfocholic acid; (3a,5b,7a)-23-Carboxy-7-hydroxy-24-norcholan-3-yl-b-D-Glucopyranosiduronic acid; 12b-Hydroxy-5b-cholanoic acid; 7b,12a-Dihydroxycholanoic acid; 7a,12b-dihydroxy-5b-Cholan-24-oic acid; 7a-Hydroxy-5b-cholanic acid; Glycochenodeoxycholate-3-sulfate; 3-Sulfodeoxycholic acid; Chenodeoxycholic acid sulfate; Isodeoxycholic acid; 3beta,12beta-Dihydroxy-5beta-cholanoic acid; Chenodeoxycholic acid 3-sulfate; Ursodeoxycholic acid 3-sulfate; Chenodeoxyglycocholic acid; Erythromycin (PMID 10421612); Nelfinavir (PMID 10421612); Indinavir (PMID 10421612); Lovastatin (PMID 10421612, 10601278); Spironolactone (PMID 8779893); Quinine (PMID 11883641); Ritonavir (PMID 10421612); Methotrexate (PMID 11713643); Enalapril (PMID 10859154, 9794920); Testosterone (PMID 8779895, 8779894, 8786566); Prednisone (PMID 8786566); O-Desmethylverapamil (D-702) (PMID 10421612, 11883641); Rocuronium (PMID 10490898); Cortisol (PMID 8779893, 8786566); Estradiol (PMID 8779894, 8786566); O-Desmethylnaproxen (PMID 11883641); Prednisolone (PMID 8786566); Bumetanide (PMID 8652636); Quinidine (PMID 11408531, 10421612, 11883641); Ketoprofen (PMID 11883641); Glyburide (PMID 11883641); Probenecid (PMID 11408557, 8045503); Rifampin (PMID 12085361, 10869292, 11883641, 10381771); Ouabain (PMID 9632674, 11159893, 8938553, 10600646, 8786566, 10198348); Tolbutamide (PMID 11883641); Naloxone (PMID 10871297); Saquinavir (PMID 10421612); Dexamethasone (PMID 9539145, 8786566); Digitoxin (PMID 8786566); Estriol (PMID 8779894); Methyltestosterone (PMID 8779895, 8779894, 8786566)

## Gene Ontology
Component: membrane; cell part
Function: transporter activity
Process: transport; establishment of localization

## References
PMID 16959974, PMID 10779507, PMID 7557095, PMID 11238933, PMID 15632119